Possible Homo sapiens genes, matched automatically to the figure's text: COPD, PINK1, MROS

Caption: Senescence prevention by HO‐1 activation. (a) Mitochondrial dysfunction, characterized by a decrease in basal respiration and an increase in mROS production, is observed at nonsenescent passage in COPD lung fibroblasts. At the same time, defective mitophagy is also present (increase in mitochondria mass and decrease in Parkin), which ensures the maintenance of malfunctional mitochondria. To compensate for this effect, fibroblasts increase mitochondria biogenesis. (b) At the onset of senescence state, mitochondria dysfunction is exacerbated as evidenced by a further decrease in basal and maximal respiration, ATP turnover, and increased mROS production. However, mitochondria biogenesis compensatory pathway is lost. All of this contributes to the induction of senescence in senescent lung fibroblasts. (c) The induction of HO‐1 by hemin exerts a protective effect on mitochondria function (improvement of all parameters) and increases mitophagy (decrease in mitochondria mass and increase in PINK‐1). Thus, HO‐1 prevents the induction of senescence in COPD fibroblasts by protecting against mitochondria dysfunction
Paper: Heme oxygenase‐1 induction attenuates senescence in chronic obstructive pulmonary disease lung fibroblasts by protecting against mitochondria dysfunction. Benjamin Even, et al. Aging Cell. 2018 Dec;17(6):e12837. PMC6260925, Figure 6
Pathway figure: Senescence prevention by HO‐1 activation
